Trehalose mycolic-beta-ketoester
KEGG compound C22875

[Properties]
Formula: C22H36O13R(R1)

[Reactions]
Meromycoloyl-[acp] + Very-long-chain alpha-carboxyacyl-CoA + alpha,alpha-Trehalose <=> Trehalose mycolic-beta-ketoester + CoA + CO2 + Acyl-carrier protein (R13275)
Trehalose monomycolate + NADP+ <=> Trehalose mycolic-beta-ketoester + NADPH + H+ (R13276)

[Pathways]
Mycolic acid biosynthesis (map00074)
Metabolic pathways (map01100)
Biosynthesis of secondary metabolites (map01110)

[Modules]
Mycolic acid biosynthesis, meromycolic acid + alpha-carboxyacyl-CoA + trehalose => TMM => TDM/mAGP/GMM (M00887)

[Comment]
Generic compound in reaction hierarchy
R = alpha-branch chain
R1 = meromycolic chain

[Cross-references]
PubChem: 497620227
